Kinetic measurements of one enzymatic reaction
Rattus norvegicus: 3alpha-hydroxysteroid dehydrogenase (B-specific) (EC 1.1.1.50). Source: Purification and properties of a 3 alpha-hydroxysteroid dehydrogenase of rat liver cytosol and its inhibition by anti-inflammatory drugs (PMID 6435601).
  - forward direction; tissue liver; pH 9, 25 °C; Km(Acenaphthen-1-ol) 0.0018 ± 0.0005 M, concentration(Acenaphthen-1-ol) 0.00021 to 0.0014 M, Vmax 4.333e-06 ± 8.333e-07 mol s^-1 g^-1, concentration(NAD+) 0.0023 M, Vmax/Km(Acenaphthen-1-ol) 0.0024 l g^-1 s^-1

Reaction: NAD+ + Acenaphthen-1-ol <-> NADH + H+ + 1-Acenaphthenone (SABIO-RK)
MetaNetX Reaction: MNXR130379